Tada2a (MGI:MGI:2144471)
Organism: Mus musculus
Type: Gene Ontology causal activity model

Annotated activities:
- Tada2a acts causally upstream of or within regulation of protein stability [mutant phenotype: PMID 20562830]
- Tada2a acts causally upstream of or within regulation of protein phosphorylation [mutant phenotype: PMID 20562830]
- Tada2a acts causally upstream of or within chromatin organization [genetic interaction: PMID 20562830]
- Tada2a acts causally upstream of or within mitotic cell cycle [mutant phenotype: PMID 20562830]
- Tada2a acts causally upstream of or within regulation of tubulin deacetylation [genetic interaction: PMID 20562830]
Other statements:
- Tada2a (located in mitotic spindle) [direct assay: PMID 20562830]
- Tada2a (located in nucleus) [direct assay: PMID 20562830]
- Tada2a (part of ATAC complex) [direct assay: PMID 20508642]
- Tada2a (part of ATAC complex) [direct assay: PMID 20562830]